Operon: bglX
Species: Escherichia coli K-12 MG1655
Database: RegulonDB 14.5
Location: 2219692-2221989, reverse strand
Promoter sequences: the transcription start is the capital letter

Genes in order:
1. bglX (b2132): putative periplasmic glycoside hydrolase

Transcription units:
- bglX, from promoter bglXp (sigma70), start -131 from bglX, sequence cactccttgtggtggcgaaaaaatatcacaaactagaatagcgccttgtataacaattcaGcgagtgaatattttgaaaat; ends at a mapped terminator. Weak evidence, PMID 8757730.
